Organism: Escherichia coli O9:H4 (strain HS)

Sub-pathway: nicotinate D-ribonucleotide from nicotinate
Step 1 of 1: Nicotinate phosphoribosyltransferase, gene pncB (EcHS_A1039), UniProt A7ZYN4, EC 6.3.4.21
  5-phospho-alpha-D-ribose 1-diphosphate + nicotinate + ATP + H2O = nicotinate beta-D-ribonucleotide + ADP + phosphate + diphosphate [RHEA:36163]
  Evidence for the pathway: by sequence model

Sub-pathway: deamido-NAD(+) from nicotinate D-ribonucleotide
Step 1 of 1: Probable nicotinate-nucleotide adenylyltransferase, gene nadD (EcHS_A0691), UniProt A7ZXR5, EC 2.7.7.18
  nicotinate beta-D-ribonucleotide + ATP + H(+) = deamido-NAD(+) + diphosphate [RHEA:22860]
  Evidence for the pathway: by sequence model

Sub-pathway: NAD(+) from deamido-NAD(+) (ammonia route)
Step 1 of 1: NH(3)-dependent NAD(+) synthetase, gene nadE (EcHS_A1822), UniProt A8A0T1, EC 6.3.1.5
  deamido-NAD(+) + NH4(+) + ATP = AMP + diphosphate + NAD(+) + H(+) [RHEA:21188]
  Evidence for the pathway: by sequence model

Sub-pathway: quinolinate from iminoaspartate
Step 1 of 1: Quinolinate synthase, gene nadA (EcHS_A0804), UniProt A7ZY06, EC 2.5.1.72
  iminosuccinate + dihydroxyacetone phosphate => quinolinate + phosphate + 2 H2O + H(+) [RHEA:25888]
  Cofactors: [4Fe-4S] cluster
  Location: Cytoplasm
  Function: Catalyzes the condensation of iminoaspartate with dihydroxyacetone phosphate to form quinolinate.
  Evidence for the pathway: by sequence model

Pathway: NAD(+) biosynthesis (cofactor biosynthesis) in Escherichia coli O9:H4 (strain HS).
